AT5G03810, GDSL esterase/lipase (Arabidopsis thaliana)

Lipid-related gene in the LIPID MAPS Proteome Database (LMP010317). Gene ID 831715. UniProt Q9FFN0.

Synonyms: MED24.11
Alternate names: GDSL esterase/lipase
EC Number: 3.1.1.-
Similarity: Belongs to the 'GDSL' lipolytic enzyme family. {ECO:0000305}.
Subcellular Location: Secreted {ECO:0000305}.
BioCyc pathways: triacylglycerol degradation
GO function: lipase activity (IEA)
GO process: lipid catabolic process (IEA)
GO component: extracellular region (IEA)
Domains: Lipase, GDSL; Lipase, GDSL, active site